Reaction: PMF (MNXM01) [side 1] + indole (MNXM735090) [side 1] = PMF (MNXM01) [side 2] + indole (MNXM735090) [side 2]
Mass and charge balanced. Transport between compartments.

The same reaction in each source database:
- BiGG: H+ [periplasm] + Indole [periplasm] = H+ [cytosol] + Indole [cytosol]
- BiGG: H+ [cytosol] + Indole [cytosol] = H+ [extracellular] + Indole [extracellular]
- BiGG: H+ [cytosol] + Indole [cytosol] = H+ [periplasm] + Indole [periplasm]
- MetaCyc: H+ [outside] + indole [outside] <=> H+ [inside] + indole [inside]
- Rhea: indole(in) + H(+)(in) = indole(out) + H(+)(out)
- ModelSEED: H+ [inside] + indol [inside] = H+ [outside] + indol [outside]
- ModelSEED: H+ [outside] + indol [outside] = H+ [inside] + indol [inside]
- VMH: h [extracellular] + Indole [extracellular] => h [cytosol] + Indole [cytosol]
- VMH: h [periplasm] + Indole [periplasm] => h [cytosol] + Indole [cytosol]

Names: Indole transport via proton symport, irreversible (periplasm); Indole transport via proton symport, reversible; Indole transport via proton symport, reversible (periplasm); indole:proton symport; TRANS-RXN-142.cp; Indole transport via proton symport, irreversible; INDOLEt2r

Source identifiers: BiGG INDOLEt2pp, BiGG INDOLEt2r, BiGG INDOLEt2rpp, MetaCyc TRANS-RXN-142, Rhea 29227, ModelSEED rxn08750, ModelSEED rxn10176, VMH INDOLEt2r, VMH INDOLEt2rpp
MetaNetX MNXR145296
